iEKO11_1354: Methionine Metabolism
Organism: Escherichia coli KO11FL
14 reactions and 13 genes.

reaction | equation | compartment | EC | gene rule | PMID
AHCYSNS: S-adenosylhomocysteine nucleosidase | S-Adenosyl-L-homocysteine + H2O → Adenine + S-Ribosyl-L-homocysteine | cytosol | 3.2.2.9 | EKO11_3757 | -
RHCCE: S-ribosylhomocysteine cleavage enzyme | S-Ribosyl-L-homocysteine → 4,5-dihydroxy-2,3-pentanedione + L-Homocysteine | cytosol | 4.4.1.21 | EKO11_1083 | -
DHPTDCs2: 4,5-dihydroxy-2,3-pentanedione cyclization (spontaneous) | 4,5-dihydroxy-2,3-pentanedione → (2R,4S)-2-methyl-2,4-dihydroxydihydrofuran-3-one | cytosol | - | none (spontaneous) | -
MTHTHFSs: (2R,4S)-2-methyl-2,3,3,4-tetrahydroxytetrahydrofuran synthesis (spontaneous) | H2O + (2R,4S)-2-methyl-2,4-dihydroxydihydrofuran-3-one → (2R,4S)-2-methyl-2,3,3,4-tetrahydroxytetrahydrofuran | cytosol | - | none (spontaneous) | -
DHPTDCs: 4,5-dihydroxy-2,3-pentanedione cyclization (spontaneous) | 4,5-dihydroxy-2,3-pentanedione → H2O + 4-hydroxy-5-methyl-3(2H)-furanone | cytosol | - | none (spontaneous) | -
METS: Methionine synthase | 5-Methyltetrahydrofolate + L-Homocysteine → H+ + L-Methionine + 5,6,7,8-Tetrahydrofolate | cytosol | 2.1.1.13 | EKO11_4306 or EKO11_4528 | -
METAT: Methionine adenosyltransferase | ATP + H2O + L-Methionine → S-Adenosyl-L-methionine + Phosphate + Diphosphate | cytosol | 2.5.1.6 | EKO11_0786 | -
METOX1s: Methionine oxidation (spontaneous) | Hydrogen peroxide + L-Methionine → H2O + L-Methionine Sulfoxide | cytosol | - | none (spontaneous) | -
METSOXR1: L-methionine-S-oxide reductase | L-Methionine Sulfoxide + Reduced thioredoxin → H2O + L-Methionine + Oxidized thioredoxin | cytosol | 1.8.4.14, 1.8.4.13 | (EKO11_4090 and EKO11_1151) or (EKO11_4090 and EKO11_4576) | -
METOX2s: Methionine oxidation 2 (spontaneous) | Hydrogen peroxide + L-Methionine → H2O + L-methionine-R-sulfoxide | cytosol | - | none (spontaneous) | -
METSOXR2: L-methionine-R-sulfoxide reductase | L-methionine-R-sulfoxide + Reduced thioredoxin → H2O + L-Methionine + Oxidized thioredoxin | cytosol | 1.8.4.14 | (EKO11_1997 and EKO11_1151) or (EKO11_1997 and EKO11_4576) | -
HSST: Homoserine O-succinyltransferase | L-Homoserine + Succinyl-CoA → CoA + O-Succinyl-L-homoserine | cytosol | 2.3.1.46 | EKO11_4312 | -
SHSL1: O-succinylhomoserine lyase (L-cysteine) | L-Cysteine + O-Succinyl-L-homoserine → L-Cystathionine + H+ + Succinate | cytosol | 2.5.1.48 | EKO11_4372 | -
CYSTL: Cystathionine b-lyase | L-Cystathionine + H2O → L-Homocysteine + Ammonium + Pyruvate | cytosol | 4.4.1.8 | EKO11_2154 or EKO11_0707 | -